trovafloxacin (part 2 of 2)
Mus musculus, Comparative Toxicogenomics Database, MeSH C080163

- [trovafloxacin co-treated with lipopolysaccharide, E coli O55-B5] results in decreased expression of FZD7 mRNA (PMID 18930950)
- [trovafloxacin co-treated with lipopolysaccharide, E coli O55-B5] results in decreased expression of G6PC1 mRNA (PMID 18930950)
- [trovafloxacin co-treated with lipopolysaccharide, E coli O55-B5] results in decreased expression of GCGR mRNA (PMID 18930950)
- [trovafloxacin co-treated with lipopolysaccharide, E coli O55-B5] results in decreased expression of GCLC mRNA (PMID 18930950)
- [trovafloxacin co-treated with lipopolysaccharide, E coli O55-B5] results in increased expression of GJA1 mRNA (PMID 18930950)
- [trovafloxacin co-treated with lipopolysaccharide, E coli O55-B5] results in decreased expression of GNPNAT1 mRNA (PMID 18930950)
- [trovafloxacin co-treated with lipopolysaccharide, E coli O55-B5] results in decreased expression of GOLGA2 mRNA (PMID 18930950)
- [trovafloxacin co-treated with lipopolysaccharide, E coli O55-B5] results in decreased expression of GOLGA4 mRNA (PMID 18930950)
- [trovafloxacin co-treated with lipopolysaccharide, E coli O55-B5] results in increased expression of H2-L mRNA (PMID 18930950)
- [trovafloxacin co-treated with lipopolysaccharide, E coli O55-B5] results in increased expression of HLA-A mRNA (PMID 18930950)
- [trovafloxacin co-treated with lipopolysaccharide, E coli O55-B5] results in increased expression of HMOX1 mRNA (PMID 18930950)
- [trovafloxacin co-treated with lipopolysaccharide, E coli O55-B5] results in decreased expression of HNRNPF mRNA (PMID 18930950)
- [trovafloxacin co-treated with lipopolysaccharide, E coli O55-B5] results in increased expression of ICAM1 mRNA (PMID 18930950)
- trovafloxacin inhibits the reaction [TNF protein results in increased expression of ICAM1 protein] (PMID 32035082)
- [trovafloxacin co-treated with lipopolysaccharide, E coli O55-B5] results in decreased expression of ID2 mRNA (PMID 18930950)
- IFNG protein promotes the reaction [[trovafloxacin co-treated with lipopolysaccharide, E coli O55-B5] results in increased expression of TNF protein] (PMID 18930950)
- IFNG protein results in increased susceptibility to [trovafloxacin co-treated with lipopolysaccharide, E coli O55-B5] (PMID 18930950)
- trovafloxacin promotes the reaction [lipopolysaccharide, E coli O55-B5 results in increased expression of IFNG protein] (PMID 18930950)
- trovafloxacin promotes the reaction [TNF protein results in increased expression of IFNG protein] (PMID 19638433)
- [trovafloxacin co-treated with lipopolysaccharide, E coli O55-B5] results in increased expression of IFRD1 mRNA (PMID 18930950)
- [trovafloxacin co-treated with lipopolysaccharide, E coli O55-B5] results in increased expression of IGFBP1 mRNA (PMID 18930950)
- [trovafloxacin co-treated with lipopolysaccharide, E coli O55-B5] results in increased expression of IGTP mRNA (PMID 18930950)
- [trovafloxacin co-treated with lipopolysaccharide, E coli O55-B5] results in increased expression of IL17RA mRNA (PMID 18930950)
- IL18 protein results in increased susceptibility to [trovafloxacin co-treated with lipopolysaccharide, E coli O55-B5] (PMID 18930950)
- trovafloxacin promotes the reaction [lipopolysaccharide, E coli O55-B5 results in increased expression of IL18 protein] (PMID 18930950)
- trovafloxacin promotes the reaction [TNF protein results in increased expression of IL18 protein] (PMID 19638433)
- trovafloxacin promotes the reaction [TNF protein results in increased expression of IL1B protein] (PMID 19638433)
- trovafloxacin promotes the reaction [TNF protein results in increased expression of IL6 protein] (PMID 19638433)
- [trovafloxacin co-treated with lipopolysaccharide, E coli O55-B5] results in increased expression of IRF1 mRNA (PMID 18930950)
- [trovafloxacin co-treated with lipopolysaccharide, E coli O55-B5] results in increased expression of ISG20 mRNA (PMID 18930950)
- [trovafloxacin co-treated with lipopolysaccharide, E coli O55-B5] results in increased expression of IVNS1ABP mRNA (PMID 18930950)
- [trovafloxacin co-treated with lipopolysaccharide, E coli O55-B5] results in increased expression of JUNB mRNA (PMID 18930950)
- [trovafloxacin co-treated with lipopolysaccharide, E coli O55-B5] results in decreased expression of LDLR mRNA (PMID 18930950)
- [trovafloxacin co-treated with lipopolysaccharide, E coli O55-B5] results in increased expression of LITAF mRNA (PMID 18930950)
- [trovafloxacin co-treated with lipopolysaccharide, E coli O55-B5] results in decreased expression of MANF mRNA (PMID 18930950)
- [trovafloxacin co-treated with lipopolysaccharide, E coli O55-B5] results in decreased expression of MAP2K7 mRNA (PMID 18930950)
- [trovafloxacin co-treated with lipopolysaccharide, E coli O55-B5] results in increased expression of MAP3K8 mRNA (PMID 18930950)
- U 0126 inhibits the reaction [trovafloxacin results in increased activity of MAPK1 protein] (PMID 24525298)
- U 0126 inhibits the reaction [trovafloxacin results in increased activity of MAPK3 protein] (PMID 24525298)
- SB 203580 inhibits the reaction [trovafloxacin results in increased phosphorylation of MAPKAPK2 protein] (PMID 24525298)
- [trovafloxacin co-treated with lipopolysaccharide, E coli O55-B5] results in decreased expression of MAVS mRNA (PMID 18930950)
- [trovafloxacin co-treated with lipopolysaccharide, E coli O55-B5] results in increased expression of MDM2 mRNA (PMID 18930950)
- [trovafloxacin co-treated with lipopolysaccharide, E coli O55-B5] results in decreased expression of MED20 mRNA (PMID 18930950)
- [trovafloxacin co-treated with lipopolysaccharide, E coli O55-B5] results in decreased expression of MLXIPL mRNA (PMID 18930950)
- [trovafloxacin co-treated with lipopolysaccharide, E coli O55-B5] results in increased expression of MMP13 mRNA (PMID 18930950)
- [trovafloxacin co-treated with lipopolysaccharide, E coli O55-B5] results in decreased expression of MOGS mRNA (PMID 18930950)
- [trovafloxacin co-treated with lipopolysaccharide, E coli O55-B5] results in increased expression of MT1E mRNA (PMID 18930950)
- [trovafloxacin co-treated with lipopolysaccharide, E coli O55-B5] results in increased expression of MYD88 mRNA (PMID 18930950)
- [trovafloxacin co-treated with lipopolysaccharide, E coli O55-B5] results in increased expression of NEDD4L mRNA (PMID 18930950)
- [trovafloxacin co-treated with lipopolysaccharide, E coli O55-B5] results in increased expression of NEDD9 mRNA (PMID 18930950)
- [Lipopolysaccharides co-treated with trovafloxacin] results in increased expression of NFKBIA mRNA (PMID 32035082)
- [trovafloxacin co-treated with lipopolysaccharide, E coli O55-B5] results in increased expression of NFKBIA mRNA (PMID 18930950)
- [trovafloxacin co-treated with TNF protein] results in decreased expression of NFKBIA protein (PMID 32035082)
- trovafloxacin promotes the reaction [TNF protein results in increased expression of NFKBIA mRNA] (PMID 32035082)
- [trovafloxacin co-treated with lipopolysaccharide, E coli O55-B5] results in increased expression of NFKBIZ mRNA (PMID 18930950)
- [trovafloxacin co-treated with lipopolysaccharide, E coli O55-B5] results in increased expression of NHERF1 mRNA (PMID 18930950)
- [trovafloxacin co-treated with lipopolysaccharide, E coli O55-B5] results in increased expression of NOCT mRNA (PMID 18930950)
- [trovafloxacin co-treated with lipopolysaccharide, E coli O55-B5] results in decreased expression of NR2F6 mRNA (PMID 18930950)
- [trovafloxacin co-treated with lipopolysaccharide, E coli O55-B5] results in decreased expression of NUDT7 mRNA (PMID 18930950)
- [trovafloxacin co-treated with lipopolysaccharide, E coli O55-B5] results in increased expression of PDE4B mRNA (PMID 18930950)
- [trovafloxacin co-treated with lipopolysaccharide, E coli O55-B5] results in decreased expression of PEX2 mRNA (PMID 18930950)
- [trovafloxacin co-treated with lipopolysaccharide, E coli O55-B5] results in increased expression of PHLDA1 mRNA (PMID 18930950)
- [trovafloxacin co-treated with lipopolysaccharide, E coli O55-B5] results in increased expression of PIP5K1A mRNA (PMID 18930950)
- [trovafloxacin co-treated with lipopolysaccharide, E coli O55-B5] results in decreased expression of PISD mRNA (PMID 18930950)
- [trovafloxacin co-treated with lipopolysaccharide, E coli O55-B5] results in increased expression of PLK3 mRNA (PMID 18930950)
- [trovafloxacin co-treated with lipopolysaccharide, E coli O55-B5] results in increased expression of PNP2 mRNA (PMID 18930950)
- [trovafloxacin co-treated with lipopolysaccharide, E coli O55-B5] results in decreased expression of POLRMT mRNA (PMID 18930950)
- [trovafloxacin co-treated with lipopolysaccharide, E coli O55-B5] results in increased expression of PPP1R15A mRNA (PMID 18930950)
- [trovafloxacin co-treated with lipopolysaccharide, E coli O55-B5] results in decreased expression of PREB mRNA (PMID 18930950)
- [trovafloxacin co-treated with lipopolysaccharide, E coli O55-B5] results in increased expression of PSMA5 mRNA (PMID 18930950)
- [trovafloxacin co-treated with lipopolysaccharide, E coli O55-B5] results in decreased expression of PTEN mRNA (PMID 18930950)
- [trovafloxacin co-treated with lipopolysaccharide, E coli O55-B5] results in increased expression of PTP4A1 mRNA (PMID 18930950)
- [trovafloxacin co-treated with lipopolysaccharide, E coli O55-B5] results in increased expression of PTPN2 mRNA (PMID 18930950)
- [trovafloxacin co-treated with lipopolysaccharide, E coli O55-B5] results in increased expression of RCAN1 mRNA (PMID 18930950)
- [trovafloxacin co-treated with lipopolysaccharide, E coli O55-B5] results in decreased expression of RDX mRNA (PMID 18930950)
- [trovafloxacin co-treated with lipopolysaccharide, E coli O55-B5] results in increased expression of REL mRNA (PMID 18930950)
- trovafloxacin affects the reaction [Lipopolysaccharides affects the localization of RELA protein] (PMID 32035082)
- [trovafloxacin co-treated with lipopolysaccharide, E coli O55-B5] results in increased expression of RND3 mRNA (PMID 18930950)
- [trovafloxacin co-treated with lipopolysaccharide, E coli O55-B5] results in decreased expression of RNF6 mRNA (PMID 18930950)
- [trovafloxacin co-treated with lipopolysaccharide, E coli O55-B5] results in increased expression of S100A11 mRNA (PMID 18930950)
- [trovafloxacin co-treated with lipopolysaccharide, E coli O55-B5] results in increased expression of SELE mRNA (PMID 18930950)
- [trovafloxacin co-treated with lipopolysaccharide, E coli O55-B5] results in decreased expression of SENP2 mRNA (PMID 18930950)
- [trovafloxacin co-treated with lipopolysaccharide, E coli O55-B5] results in increased expression of SERPINA3 mRNA (PMID 18930950)
- SERPINE1 protein results in increased susceptibility to [trovafloxacin co-treated with Lipopolysaccharides] (PMID 19367693)
- [trovafloxacin co-treated with lipopolysaccharide, E coli O55-B5] results in increased expression of SERPINE1 mRNA (PMID 18930950)
- trovafloxacin promotes the reaction [Lipopolysaccharides results in increased expression of SERPINE1 protein] (PMID 19367693)
- [trovafloxacin co-treated with lipopolysaccharide, E coli O55-B5] results in increased expression of SKIL mRNA (PMID 18930950)
- [trovafloxacin co-treated with lipopolysaccharide, E coli O55-B5] results in increased expression of SLC11A2 mRNA (PMID 18930950)
- [trovafloxacin co-treated with lipopolysaccharide, E coli O55-B5] results in decreased expression of SLC17A3 mRNA (PMID 18930950)
- [trovafloxacin co-treated with lipopolysaccharide, E coli O55-B5] results in increased expression of SLC39A14 mRNA (PMID 18930950)
- [trovafloxacin co-treated with lipopolysaccharide, E coli O55-B5] results in increased expression of SLC7A2 mRNA (PMID 18930950)
- [trovafloxacin co-treated with lipopolysaccharide, E coli O55-B5] results in decreased expression of SLCO1B3 mRNA (PMID 18930950)
- [trovafloxacin co-treated with lipopolysaccharide, E coli O55-B5] results in decreased expression of SMARCD2 mRNA (PMID 18930950)
- [trovafloxacin co-treated with lipopolysaccharide, E coli O55-B5] results in increased expression of SMNDC1 mRNA (PMID 18930950)
- [trovafloxacin co-treated with lipopolysaccharide, E coli O55-B5] results in increased expression of SOCS2 mRNA (PMID 18930950)
- [trovafloxacin co-treated with lipopolysaccharide, E coli O55-B5] results in increased expression of SOCS3 mRNA (PMID 18930950)
- [trovafloxacin co-treated with lipopolysaccharide, E coli O55-B5] results in increased expression of SOD2 mRNA (PMID 18930950)
- [trovafloxacin co-treated with lipopolysaccharide, E coli O55-B5] results in increased expression of SPRED2 mRNA (PMID 18930950)
- [trovafloxacin co-treated with lipopolysaccharide, E coli O55-B5] results in decreased expression of SRSF1 mRNA (PMID 18930950)
- [trovafloxacin co-treated with lipopolysaccharide, E coli O55-B5] results in increased expression of SRSF2 mRNA (PMID 18930950)
- [trovafloxacin co-treated with lipopolysaccharide, E coli O55-B5] results in increased expression of SRSF4 mRNA (PMID 18930950)
- [trovafloxacin co-treated with lipopolysaccharide, E coli O55-B5] results in decreased expression of SRSF5 mRNA (PMID 18930950)
- [trovafloxacin co-treated with lipopolysaccharide, E coli O55-B5] results in decreased expression of STAG2 mRNA (PMID 18930950)
- [trovafloxacin co-treated with lipopolysaccharide, E coli O55-B5] results in decreased expression of STARD5 mRNA (PMID 18930950)
- [trovafloxacin co-treated with lipopolysaccharide, E coli O55-B5] results in increased expression of STAT3 mRNA (PMID 18930950)
- [trovafloxacin co-treated with lipopolysaccharide, E coli O55-B5] results in decreased expression of STBD1 mRNA (PMID 18930950)
- [trovafloxacin co-treated with lipopolysaccharide, E coli O55-B5] results in decreased expression of SUMO2 mRNA (PMID 18930950)
- [trovafloxacin co-treated with lipopolysaccharide, E coli O55-B5] results in increased expression of SYNCRIP mRNA (PMID 18930950)
- [trovafloxacin co-treated with lipopolysaccharide, E coli O55-B5] results in increased expression of TAT mRNA (PMID 18930950)
- [trovafloxacin co-treated with lipopolysaccharide, E coli O55-B5] results in decreased expression of TFG mRNA (PMID 18930950)
- [trovafloxacin co-treated with lipopolysaccharide, E coli O55-B5] results in increased expression of TGIF1 mRNA (PMID 18930950)
- [trovafloxacin co-treated with lipopolysaccharide, E coli O55-B5] results in increased expression of TGM2 mRNA (PMID 18930950)
- [trovafloxacin co-treated with lipopolysaccharide, E coli O55-B5] results in increased expression of THBS1 mRNA (PMID 18930950)
- [trovafloxacin co-treated with lipopolysaccharide, E coli O55-B5] results in increased expression of THRAP3 mRNA (PMID 18930950)
- 4-cyclohexylmethoxy-5-nitrosopyrimidine-2,6-diamine inhibits the reaction [trovafloxacin promotes the reaction [Lipopolysaccharides results in increased expression of TNF protein]] (PMID 24817034)
- 4-cyclohexylmethoxy-5-nitrosopyrimidine-2,6-diamine inhibits the reaction [trovafloxacin results in increased expression of and results in increased stability of TNF mRNA] (PMID 24817034)
- 4-cyclohexylmethoxy-5-nitrosopyrimidine-2,6-diamine inhibits the reaction [trovafloxacin results in increased expression of TNF protein] (PMID 24817034)
- [Lipopolysaccharides co-treated with trovafloxacin] results in increased expression of TNF mRNA (PMID 32035082)
- [Pentoxifylline results in decreased expression of TNF mRNA] results in decreased susceptibility to [lipopolysaccharide, E coli O55-B5 co-treated with trovafloxacin] (PMID 17709330)
- pyrazolanthrone inhibits the reaction [trovafloxacin promotes the reaction [Lipopolysaccharides results in increased secretion of TNF protein]] (PMID 24525298)
- pyrazolanthrone inhibits the reaction [trovafloxacin results in increased expression of TNF mRNA] (PMID 24525298)
- TNF protein affects the susceptibility to [lipopolysaccharide, E coli O55-B5 co-treated with trovafloxacin] (PMID 17709330)
- TNF protein results in increased susceptibility to [Lipopolysaccharides co-treated with trovafloxacin] (PMID 24817034)
- [trovafloxacin co-treated with lipopolysaccharide, E coli O55-B5] results in increased expression of TNF protein (PMID 17709330, 18930950)
- trovafloxacin promotes the reaction [Lipopolysaccharides results in increased expression of TNF protein] (PMID 24817034)
- trovafloxacin promotes the reaction [Lipopolysaccharides results in increased secretion of TNF protein] (PMID 24525298, 32035082)
- trovafloxacin promotes the reaction [TNF protein results in increased expression of TNFAIP3 mRNA] (PMID 32035082)
- trovafloxacin results in increased expression of and results in increased stability of TNF mRNA (PMID 24817034)
- U 0126 inhibits the reaction [trovafloxacin promotes the reaction [Lipopolysaccharides results in increased secretion of TNF protein]] (PMID 24525298)
- U 0126 inhibits the reaction [trovafloxacin results in increased expression of TNF mRNA] (PMID 24525298)
- [Lipopolysaccharides co-treated with trovafloxacin] results in increased expression of TNFAIP3 mRNA (PMID 32035082)
- [trovafloxacin co-treated with lipopolysaccharide, E coli O55-B5] results in increased expression of TNFAIP3 mRNA (PMID 18930950)
- [trovafloxacin co-treated with lipopolysaccharide, E coli O55-B5] results in decreased expression of TUBB4B mRNA (PMID 18930950)
- [trovafloxacin co-treated with lipopolysaccharide, E coli O55-B5] results in decreased expression of TXLNG mRNA (PMID 18930950)
- [trovafloxacin co-treated with lipopolysaccharide, E coli O55-B5] results in decreased expression of UBE2I mRNA (PMID 18930950)
- [trovafloxacin co-treated with lipopolysaccharide, E coli O55-B5] results in increased expression of UPP1 mRNA (PMID 18930950)
- [trovafloxacin co-treated with lipopolysaccharide, E coli O55-B5] results in decreased expression of VEGFA mRNA (PMID 18930950)
- [trovafloxacin co-treated with lipopolysaccharide, E coli O55-B5] results in increased expression of XDH mRNA (PMID 18930950)
- [trovafloxacin co-treated with lipopolysaccharide, E coli O55-B5] results in decreased expression of XIAP mRNA (PMID 18930950)
- [trovafloxacin co-treated with lipopolysaccharide, E coli O55-B5] results in increased expression of ZFAND5 mRNA (PMID 18930950)

Effects on cell and tissue processes:
- [trovafloxacin co-treated with TNF protein] results in increased activation of cysteine-type endopeptidase activity involved in apoptotic process, in Liver, Hepatocytes (PMID 24097668)
- trovafloxacin results in increased negative regulation of cellular metabolic process, in RAW 264.7 Cells (PMID 35537566)
- trovafloxacin results in increased negative regulation of cellular metabolic process, in Kupffer Cells, Cell Line (PMID 35537566)
- [trovafloxacin results in increased positive regulation of macrophage activation] which results in increased positive regulation of inflammatory response, in Kupffer Cells, Cell Line (PMID 35537566)
- [trovafloxacin results in increased positive regulation of macrophage activation] which results in increased positive regulation of leukocyte mediated cytotoxicity, in Kupffer Cells, Cell Line (PMID 35537566)
- trovafloxacin results in increased positive regulation of macrophage activation, in Kupffer Cells, Cell Line (PMID 35537566)
